Curated chemical-gene interactions, Comparative Toxicogenomics Database
Organism: Oncorhynchus mykiss

The compound binds to protein:
- ESR1 (PMID 11162928)

Compound: 2,2-bis(4-hydroxyphenyl)-1,1,1-trichloroethane (MeSH C404910)
